importin-8
KEGG ortholog K18755
Symbol: IPO8, RANBP8

## Pathways
  Nucleocytoplasmic transport (map03013)

## Diseases
  VISS syndrome (H02703)

## Functional classification
  KEGG Orthology (KO) > Brite Hierarchies > Protein families: genetic information processing > Messenger RNA biogenesis
  Messenger RNA biogenesis > Eukaryotic type > mRNA surveillance and transport factors > mRNA cycle factors > Common to processing body (P body) and stress granule

## Genes in model organisms
  Homo sapiens (human): IPO8
  Mus musculus (house mouse): Ipo8
  Rattus norvegicus (rat): Ipo8
  Danio rerio (zebrafish): ipo8

## Cross-references
  GO: 0031267
  TC: 1.I.1

## References
  Dean KA et al. Signal recognition particle protein 19 is imported into the nucleus by importin 8 (RanBP8) and transportin. J Cell Sci 114:3479-85 (2001) PMID:11682607
